A glycan

[Properties]
Mass: 324.3 (Ser/Thr)
Composition: (All)1 (Glc)1 (Ser/Thr)1

This glycan is (All)1 (Glc)1 (Ser/Thr)1.
KEGG glycan G09974

[Cross-references]
CCSD
GlyTouCan: G35466TW
JCGGDB: JCGG-STR001896
